Organism: Homo sapiens
Source: miRTarBase
Content: experimentally tested microRNA to target interactions; genes are those of the organism named

Weak evidence from HITS-CLIP, PMID 19536157 (2):
FEM1A, MRPL4

Weak evidence from HITS-CLIP, PMID 23313552 (1):
- NRIP1 (nuclear receptor interacting protein 1)

Weak evidence from HITS-CLIP, PMID 23824327 (19):
- STIL (STIL centriolar assembly protein)
- IKZF3 (IKAROS family zinc finger 3)
- HAPSTR1 (HUWE1 associated protein modifying stress responses)
- TAF1B (TATA-box binding protein associated factor, RNA polymerase I subunit B)
- PALM2AKAP2 (PALM2 and AKAP2 fusion)
- CRISPLD2 (cysteine rich secretory protein LCCL domain containing 2)
- FNBP1L (formin binding protein 1 like)
- MYLK4 (myosin light chain kinase family member 4)
- DARS1 (aspartyl-tRNA synthetase 1)
- HM13 (histocompatibility minor 13)
- EXOC5 (exocyst complex component 5)
- KLRD1 (killer cell lectin like receptor D1)
- CTBS (chitobiase)
- VPS8 (VPS8 subunit of CORVET complex)
- ZC3H12B (zinc finger CCCH-type containing 12B)
- PLEKHA2 (pleckstrin homology domain containing A2)
- HSPA12B (heat shock protein family A (Hsp70) member 12B)
- SLC33A1 (solute carrier family 33 member 1)
- FMO4 (flavin containing dimethylaniline monoxygenase 4)

Weak evidence from HITS-CLIP, PMID 24906430 (1):
MTRNR2L3

Weak evidence from PAR-CLIP, PMID 20371350 (4):
- PAGR1 (PAXIP1 associated glutamate rich protein 1)
- TUBB2A (tubulin beta 2A class IIa)
- SLC7A2 (solute carrier family 7 member 2)
- HPRT1 (hypoxanthine phosphoribosyltransferase 1)

Weak evidence from PAR-CLIP, PMID 21572407 (13):
- CHIC1 (cysteine rich hydrophobic domain 1)
- CNN3 (calponin 3)
- COX6B1 (cytochrome c oxidase subunit 6B1)
- FAABTP (fatty acid amide binding transmembrane protein)
- IFNAR2 (interferon alpha and beta receptor subunit 2)
- KIAA0408 (KIAA0408)
- PURB (purine rich element binding protein B)
- RELCH (RAB11 binding and LisH domain, coiled-coil and HEAT repeat containing)
- SAE1 (SUMO1 activating enzyme subunit 1)
- SMU1 (SMU1 DNA replication regulator and spliceosomal factor)
- TCF7L2 (transcription factor 7 like 2)
- TXLNG (taxilin gamma)
- ULK1 (unc-51 like autophagy activating kinase 1)

Weak evidence from PAR-CLIP, PMID 22012620 (6):
- ADAM28 (ADAM metallopeptidase domain 28)
- GJA1 (gap junction protein alpha 1)
- MTFR1L (mitochondrial fission regulator 1 like)
- PLA2G4D (phospholipase A2 group IVD)
- PPP1R3B (protein phosphatase 1 regulatory subunit 3B)
- TNFRSF10B (TNF receptor superfamily member 10b)

Weak evidence from PAR-CLIP, PMID 22100165 (2):
- ANKRD46 (ankyrin repeat domain 46)
- NUP205 (nucleoporin 205)

Weak evidence from PAR-CLIP, PMID 23446348 (5):
DDX3X SERBP1 PSMA2 KLHL27 SAMTOR

Weak evidence from PAR-CLIP, PMID 23592263 (4):
HILPDA OLR1 FOXN2 BRWD3

Weak evidence from PAR-CLIP, PMID 26701625 (4):
RFESD, SPATA2, PTK7, ATAD3C

Weak evidence from PAR-CLIP, PMID 27292025 (3):
MDM4 MTRNR2L10 UHMK1

microRNA: hsa-miR-651-5p
